Automatic matches of the figure's words to Homo sapiens gene names (unchecked): CD44, IL6, STAT3, EGFR, MTOR, CTNNB1, WNT1, NOTCH1, FOXO3, SRC, YAP1
Automatic matches of the figure's words to Mus musculus gene names (unchecked): pr, Cd44, Il6, Stat3, Egfr, Mtor, Ctnnb1, Wnt1, Notch1, Foxo3, ras, Src, fa, Yap1

Caption: The role of autophagy in cancer initiation, progression, and treatment. (A) Apart from its ambiguous role in normal mammary development and differentiation (D&D), autophagy influences virtually each step of cancer progression in a context-dependent manner. (B) Under normal conditions, high autophagic activity is predominantly cytoprotective and hence prevents cancer initiation. At the same time, autophagy facilitates the maintenance of CD44+/ALDH+ BCSC population. (C) During carcinogenesis, autophagy is frequently hijacked to support tumor expansion by promoting activation of the Ras pathway and the NRF2 oncogene, particularly in TNBC. However, inhibitory effects are often seen, which are here exemplified by the contribution of autophagy to block HER2- and WNT1-driven mammary tumorigenesis. (D) It is also evident that high autophagy activity may limit EMT traits, since several EMT-transcription factors are degraded via autophagy, including SNAIL and TWIST. In contrast, the inhibition of anoikis in malignant cells and accelerated cell migration (due to turnover of focal adhesions) were also attributed to enforced autophagy. (E) Furthermore, high levels of autophagy maintain the dormancy of the BCSCs, which is a main source of disease relapse, protecting them from metabolic stress. (F) Commonly induced autophagic activity upon anti-cancer therapy leads to an excessive autophagy potentiating drug cytotoxicity via the AMPK/mTOR/ULK pathway. In contrast, increased autophagy activates ERK and p53 signaling to limit the effect of chemotherapeutics, facilitating drug resistance. Green: tumor-suppressive roles, red: oncogenic roles. Created with BioRender.com, accessed on 3 May 2021.
Paper: The Multifaceted Functions of Autophagy in Breast Cancer Development and Treatment. Nicolas J. Niklaus, et al. Cells. 2021 Jun;10(6):1447. PMC8229352, F5
Pathway figure: Multifaceted Functions of Autophagy in Breast Cancer Development and Treatment
